Class: enzyme

Ligands:
- CCT365623 (inhibitor, inhibition; pIC50 5.8; human; PMID 31070916)
- compound 21b [PMID: 31430136] (inhibitor, inhibition, selective; pIC50 6.8; human; PMID 31430136)
- simtuzumab (inhibitor, inhibition, selective; pKi 7.2; human)

Target: lysyl oxidase like 2
Family: Lysyl oxidases
Genes: human LOXL2; mouse Loxl2; rat Loxl2